Pathway figure: PI3K/AKT Signaling Tips the Balance of Cytoskeletal Forces for Cancer Progression
Paper: PI3K/AKT Signaling Tips the Balance of Cytoskeletal Forces for Cancer Progression. Shuo Deng, et al. Cancers (Basel). 2022 Apr;14(7):1652. PMC8997157, F4
Candidate Homo sapiens genes, from OCR of the figure and alias matching: IRS2, CDC42, PTEN, PDK1
Candidate Mus musculus genes, from OCR of the figure and alias matching: Irs2, Cdc42, Pten, Pdk1

Caption: Cytoskeletal elements regulate PI3K/AKT signaling cascade. The three types of cytoskeleton collectively control the PI3K/AKT pathway. The cytoskeleton and its associated proteins play critical roles in regulating multiple steps and players of the PI3K/AKT signaling pathway, including signaling molecule recruitment, antagonist sequestration, and regulation of gene expression. Image created with BioRender.com (accessed on 14 February 2022).
